Possible Homo sapiens genes, matched automatically to the figure's text: MAPK3, MAPK1, ADCY2, ADCY3, ADCY5, ADCY6, ADCY8, ADCY9, ADCY10, ADCY4, ADCY1, ADCY7, MFAP1, PRKACG, PRKAR1A, PRKAR2A, PRKAR2B, PRKACA, PRKACB, PRKAR1B

Caption: Model of MAPK regulation of RegA. Stimulation of cAMP receptors (cARs) leads to Erk2 activation and RegA phosphorylation on residue T676 (negative regulation). RegA contains two putative MAPK docking motifs, one near the amino terminus (section designated N) and another near the carboxyl terminus (section designated C). Erk2 association with RegA does not require, and may be inhibited by, the carboxyl-terminal docking motif. Erk2 interactions with RegA might require a docking site distinct from those of conventional MAPKs or Erk2 might interact indirectly with RegA through another protein (e.g. a scaffold). Erk1 is activated downstream of Erk2 and Erk1 might phosphorylate RegA on residue S142 (positive regulation). Erk1 can function in pathways independent of RegA. Histidine kinase pathway signalling also leads to the phosphorylation of RegA. RegA function reduces cAMP levels and PKA catalytic activity that promote spore formation. Spatial proximity between the amino and carboxyl terminus is unknown. Double arrows represent multiple unknown signalling steps.
Paper: Mitogen-activated protein kinase regulation of the phosphodiesterase RegA in early Dictyostelium development. Nirakar Adhikari, et al. Microbiology. 2020 Feb;166(2):129-140. PMC7273326, F7
Pathway figure: MAPK regulation of RegA
